GAPDH: innate immunity interactions
Curated in InnateDB. Organism: Homo sapiens.

- ADRB2 physically associates with GAPDH (physical association). coimmunoprecipitation, epithelial cell, embryonic kidney cell line, PMID 23798571
- APP physically associates with GAPDH (physical association). protein array, PMID 21832049